# ZFAND3
Organism: Homo sapiens
Identifier: Q9H8U3
Protein name: AN1-type zinc finger protein 3

Regulation collected from pathway and interaction resources:
1. Binding partners, no direction known: GOLM1 [HPRD, SPIKE; PMID 16169070]

Intercellular roles and location: intracellular